Category: EF-1-beta/EF-1-delta
Organism: Homo sapiens
Source: UniProt family, family

Members (3):
1. EEF1B2, EEF1D, EEF1DP3